oxepin-CoA hydrolase
Rhea reaction RHEA:31755

Enzyme classification: EC 3.3.2.12, oxepin-CoA hydrolase
Equation: 2-oxepin-2(3H)-ylideneacetyl-CoA + H2O = 3-oxo-5,6-dehydrosuberyl-CoA semialdehyde
Left side:
- 2-oxepin-2(3H)-ylideneacetyl-CoA [2-oxepin-2(3H)-ylideneacetyl-CoA(4−)]: CHEBI:63252; formula C29H38N7O18P3S, charge -4; SMILES CC(C)(COP(=O)([O-])OP(=O)([O-])OC[C@H]1O[C@@H](n2cnc3c(N)ncnc32)[C@H](O)[C@@H]1OP(=O)([O-])[O-])[C@@H](O)C(=O)NCCC(=O)NCCSC(=O)/C=C1/CC=CC=CO1
- H2O [water]: CHEBI:15377; formula H2O, charge 0; SMILES O
Right side:
- 3-oxo-5,6-dehydrosuberyl-CoA semialdehyde [3,8-dioxooct-5-enoyl-CoA(4−)]: CHEBI:63257; formula C29H40N7O19P3S, charge -4; SMILES CC(C)(COP(=O)([O-])OP(=O)([O-])OC[C@H]1O[C@@H](n2cnc3c(N)ncnc32)[C@H](O)[C@@H]1OP(=O)([O-])[O-])[C@@H](O)C(=O)NCCC(=O)NCCSC(=O)CC(=O)CC=CCC=O
Reaction SMILES (left to right): CC(C)(COP(=O)([O-])OP(=O)([O-])OC[C@H]1O[C@@H](N2C=NC3=C2N=CN=C3N)[C@H](O)[C@@H]1OP(=O)([O-])[O-])[C@@H](O)C(=O)NCCC(=O)NCCSC(=O)/C=C1/CC=CC=CO1.[H]O[H]>>[H]C(=O)CC([H])=C([H])CC(=O)CC(=O)SCCNC(=O)CCNC(=O)[C@H](O)C(C)(C)COP(=O)([O-])OP(=O)([O-])OC[C@H]1O[C@@H](N2C=NC3=C2N=CN=C3N)[C@H](O)[C@@H]1OP(=O)([O-])[O-]
Status: approved, chemically balanced.
Cross-references: MetaCyc RXNMETA-12671

Enzymes curated in Swiss-Prot (1 proteins, 1 organisms):
- Escherichia coli (strain K12): paaZ, Bifunctional protein PaaZ (P77455; experimental; PMID:21296885)

Literature: PMID:12949091, PMID:9748275
